Globoside Globo-Lex-9 (d18:1(4E))

SwissLipids class SLM:000758221.
Synonyms: beta-D-Gal-(1->4)-[alpha-L-Fuc-(1->3)]-beta-D-GlcNAc-(1->6)-[beta-D-Gal-(1->3)]-beta-D-GalNAc-(1->3)-alpha-D-Gal-(1->4)-beta-D-Gal-(1->4)-beta-D-Glc-(1<->1')-N-acylsphingosine
Parent class: Globoside Globo-Lex-9
Formula: C71H122N3O42R
SMILES: [C@H]([C@@H](/C=C/CCCCCCCCCCCCC)O)(NC(=O)*)CO[C@@H]1O[C@@H]([C@@H](O[C@@H]2O[C@@H]([C@H](O[C@@H]3[C@@H]([C@@H](O[C@H]4[C@@H]([C@H]([C@@H](O)[C@H](O4)CO[C@H]5[C@@H]([C@H]([C@H](O[C@@H]6O[C@@H]([C@H](O)[C@@H]([C@H]6O)O)CO)[C@H](O5)CO)O[C@H]7O[C@@H]([C@H](O)[C@@H]([C@H]7O)O)C)NC(C)=O)O[C@@H]8O[C@@H]([C@H](O)[C@@H]([C@H]8O)O)CO)NC(C)=O)[C@H]([C@H](O3)CO)O)O)[C@@H]([C@H]2O)O)CO)[C@@H]([C@H]1O)O)CO
ChEBI: CHEBI:140709
Lipid structures in the class: 85